3-iodo-2-propynylbutylcarbamate
Danio rerio, Comparative Toxicogenomics Database, MeSH C106572

Interactions in context:
- 3-iodo-2-propynylbutylcarbamate binds to and results in increased activity of ESR2A protein (PMID 33049310)
- 3-iodo-2-propynylbutylcarbamate binds to and results in increased activity of ESR2B protein (PMID 33049310)
- 3-iodo-2-propynylbutylcarbamate binds to and results in increased activity of THRAA protein (PMID 33049310)
